# PSME2
Organism: Homo sapiens

Complexes listed under this subunit:
1. PA28 complex: PSME1, PSME2 [CORUM, Compleat; PMID 9325261]